Pathway figure: Synthetic Lethality between Gene Defects Affecting a Single Non-essential Molecular Pathway with Reversible Steps
Paper: Synthetic Lethality between Gene Defects Affecting a Single Non-essential Molecular Pathway with Reversible Steps. Andrei Zinovyev, et al. PLoS Comput Biol. 2013 Apr;9(4):e1003016. PMC3617211, F8

Caption: A) Multiple post-translational protein modifications (phosphorylation followed by ubiquitination; acetylation followed by phosphorylation; sumotargeted ubiquitination, etc.). M1 and M2 represent two types of post-translational modifications. MOD1–4 represent enzymes catalyzing the reactions. Kinetic trapping of an intermediate modification can drastically disturb the balance between signaling pathways (e.g. #23 in ) B) Protein folding control by chaperones. Protein folding is controlled by chaperones (#18 in ) and may generate partially unfolded proteins as toxic intermediates which are subject to degradation . Regulation of protein folding homeostasis is essential for protein pool control ; C) Lack of balance between production and detoxification of ROS leads to significant increases or drop in ROS levels that can be detrimental for cell signaling – (#19 in ). D) Coordinated sumoylation-desumoylation is important for proper signal propagation –. E) Glycan biosynthesis and protein glycosylation depend on the availability of common carrier dolichol phosphate (P-DOL). Correct recycling of P-DOL is important for sustaining the pool and utilization of this carrier in other glycans biosynthesis pathways. Kinetic trapping can consume the pool of P-DOL and perturb cell signaling , (#2, 3 and 26 in ) F) Protein ubiquitylation is not only a tagging signal for degradation, but also involved in signaling. The correct tuning between two functions of ubiquitylation depends on the type and the length of ubiquitin (UB) polymer transferred to the protein and at the ubiquitylation site . Monoubiquitylated proteins participate in signal transduction , , whereas K48-polyubiquitylated proteins are redirected to the proteasome for proteolysis. Thus, the balance between protein homeostasis and ubiquitin-dependent signaling is essential .
